Regulon: BioR regulon
Organism: Silicibacter pomeroyi DSS-3
Source: RegPrecise 3
Regulator type: Transcription factor
Regulation mode: repressor
Size: 3 genes in 2 operons
Method: comparative genomics reconstruction; positions are relative to the first gene's start codon
Biological process: Biotin biosynthesis
Regulator family: GntR/Others
Regulator locus tag: SPO3340
Regulog: BioR - Rhodobacterales

Regulated operons:
Operon bioR
  Site: TTATCTATAA at -13 (score 4.8)
  bioR (SPO3340): Biotin metabolism regulatory protein BioR, GntR family
Operon bioY-bioB
  Sites: TTATAGATAG at -64 (score 4.4); TTATCTATAA at -23 (score 4.8)
  bioY (SPO3339): Core component BioY of biotin ECF transporter
  bioB (SPO3338): Biotin synthase (EC 2.8.1.6)
